Organism: Escherichia coli K-12 MG1655
Source: sRNATarBase 3

Repressed targets (9):
- fecA, ferric citrate outer membrane transporter: mRNA target
- cirA, Fe-catecholate outer membrane transporter CirA: mRNA target, target positions -35..-10; sRNA positions 2..24
- ompR, DNA-binding transcriptional dual regulator OmpR: mRNA target, target positions -29..-11; sRNA positions 1..19
- ompT, omptin family outer membrane protease OmpT: mRNA target, target positions -12..20; sRNA positions 1..32
- glmM, phosphoglucosamine mutase: mRNA target
- folP, dihydropteroate synthase: mRNA target
- gntP, fructuronate transporter: mRNA target
- csgD, DNA-binding transcriptional dual regulator CsgD: mRNA target, target positions -79..-61; sRNA positions 2..20
- flhD, DNA-binding transcriptional dual regulator FlhD: mRNA target, target positions -54..-9; sRNA positions 1..49

Small RNA: omrB
Regulator gene: ncRNA
